Reaction: a retinal-binding protein (MNXM12881) + 11-cis-retinal (MNXM1364166) = an 11-cis-retinal-[retinal-binding protein] (MNXM9675)
Not balanced or not checked.
Compounds:
- a retinal-binding protein (MNXM12881; metacycM:Retinaldehyde-binding-proteins)
- 11-cis-retinal (MNXM1364166; chebi:16066), C20H28O, charge 0, SMILES CC1=C(/C=C/C(C)=C/C=C\C(C)=C\C=O)C(C)(C)CCC1
- an 11-cis-retinal-[retinal-binding protein] (MNXM9675; metacycM:11C-Retinal-RALBPs), C20H28O*, charge 0, SMILES [*]~O=C/C=C(C)/C=C\C=C(C)\C=C\C1=C(C)CCCC1(C)C

The same reaction in each source database:
- MetaCyc: an 11-cis-retinal-[retinal-binding protein] => 11-cis-retinal + a retinal-binding protein
- ModelSEED: 11C-Retinal-RALBPs = 11-cis-Retinal + Retinaldehyde-binding-proteins

Names: RXN-12556.c

Source identifiers: MetaCyc RXN-12556, ModelSEED rxn22999
MetaNetX MNXR117631
